Members of one enzyme class:

- adenylylsulfatase. adenosine 5'-phosphosulfate + H2O = sulfate + AMP + 2 H(+)
- phosphoadenylylsulfatase. 3'-phosphoadenylyl sulfate + H2O = sulfate + adenosine 3',5'-bisphosphate + 2 H(+)

These make up enzyme class EC 3.6.2.-: Hydrolases > Acting on acid anhydrides > In sulfonyl-containing anhydrides.
